Reaction: sarcosine:oxygen oxidoreductase (demethylating)
KEGG reaction R00610

## Equation
Sarcosine + H2O + Oxygen <=> Glycine + Formaldehyde + Hydrogen peroxide

## Compounds
* H2O (C00001, H2O)
* Oxygen (C00007, O2)
* Hydrogen peroxide (C00027, H2O2)
* Glycine (C00037, C2H5NO2)
* Formaldehyde (C00067, CH2O)
* Sarcosine (C00213, C3H7NO2)

## Substrate-product pairs
* Glycine / Sarcosine (RC00060)
* Formaldehyde / Sarcosine (RC00557)
* Oxygen / Hydrogen peroxide (RC02755)

## Pathways
* Glycine, serine and threonine metabolism (map00260)
* Metabolic pathways (map01100)

## Modules
* Betaine metabolism, animals, betaine => glycine (M00974)
* Betaine degradation, bacteria, betaine => pyruvate (M00975)

## Enzymes
* sarcosine oxidase (formaldehyde-forming) (EC 1.5.3.1)

## Orthologs
* sarcosine oxidase (K00301)
* sarcosine oxidase, subunit alpha (soxA, K00302)
* sarcosine oxidase, subunit beta (soxB, K00303)
* sarcosine oxidase, subunit delta (soxD, K00304)
* sarcosine oxidase, subunit gamma (soxG, K00305)
* sarcosine oxidase / L-pipecolate oxidase (PIPOX, K00306): human PIPOX; Arabidopsis AT2G24580

## Cross-references
* RHEA: 13316
